ZntR regulon
Vibrio parahaemolyticus RIMD 2210633, RegPrecise 3

Biological process: Zinc resistance
Effector: Zinc ion, (Zn2+)
Regulator family: MerR
Regulator locus tag: VP2894
Regulog: ZntR - Vibrionales
Regulator type: Transcription factor
Regulation mode: activator
Size: 1 genes in 1 operons
Method: comparative genomics reconstruction; positions are relative to the first gene's start codon

Regulated operons:
Operon zntA
  Site: ACCTTGGAGCTAGCTCCAAGGT at -71 (score 6.6)
  zntA (VP0959): Lead, cadmium, zinc and mercury transporting ATPase (EC 3.6.3.3) (EC 3.6.3.5)
